PdxR2 regulon
Mycobacterium abscessus ATCC 19977, RegPrecise 3

Biological process: Pyridoxine/pyridoxal homeostasis
Effector: Pyridoxal-5-phosphate
Regulator family: GntR/MocR
Regulator locus tag: MAB_1353c
Regulog: PdxR2 - Mycobacteriaceae
Regulator type: Transcription factor
Size: 1 genes in 1 operons
Method: comparative genomics reconstruction; positions are relative to the first gene's start codon

Regulated operons:
- pdxO. Site: ACTGGACTGG-(14)-TGTGGTCTGT-(25)-ATGTGTCACA at -68 (score 12.6). Genes: pdxO (MAB_1356): Pyridoxamine 5'-phosphate oxidase-related, FMN-binding.
